AraR regulon
Thermotoga maritima MSB8, RegPrecise 3

Biological process: Arabinose utilization
Effector: Arabinose
Regulator family: GntR/Others
Regulator locus tag: TM0275
Regulog: AraR - Thermotogales
Regulator type: Transcription factor
Regulation mode: repressor
Size: 9 genes in 3 operons
Method: comparative genomics reconstruction; positions are relative to the first gene's start codon

Regulated operons:
Operon araF-araG
  Sites: ATAAAaGTACGTACCaTTAT at -1498 (score 6.3); ccAtcGGTACGTACCgTTAT at -1396 (score 4.7)
  araF (TM0278): Predicted arabinosides or arabinose ABC transport system, permease protein 1
  araG (TM0279): Predicted arabinosides or arabinose ABC transport system, permease protein 2
Operon glsA-abfA-araM-araD-araB-araW
  Site: AATAATGTACGTACCTAAAT at -44 (score 5.9)
  glsA (TM0280): Putative glycosyl hydrolase of unknown function (DUF1680)
  abfA (TM0281): Alpha-N-arabinofuranosidase (EC 3.2.1.55)
  araM (TM0282): L-arabinose-specific 1-epimerase (mutarotase)
  araD (TM0283): L-ribulose-5-phosphate 4-epimerase (EC 5.1.3.4)
  araB (TM0284): Ribulokinase (EC 2.7.1.16)
  araW (TM0285): Predicted glycerol-1-phosphate dehydrogenase, arabinose operon
Operon araA
  Sites: ATAACGGTACGTACCGATGG at -164 (score 4.7); ATAATGGTACGTACTTTTAT at -62 (score 6.3)
  araA (TM0276): L-arabinose isomerase (EC 5.3.1.4)
